MTERF3 (Homo sapiens): relations recorded in Comparative Toxicogenomics Database
This database curates links between chemicals and genes. Its gene-to-gene pairs are inferred by rule, often only because both genes are linked to the same chemical, so the cited papers may not show a direct effect.

MTERF3 controls expression of ATP5F1A [PMID 35904214]; SDHB [PMID 35904214]; UQCRC2 [PMID 35904214].
MTERF3 is affected by (-)-epigallocatechin 3-gallate [PMID 22079256]; 2,3,7,8-tetrachlorodibenzodioxine [PMID 21570461, 22574217]; 2-methylcholine [PMID 21179406]; Arsenic Trioxide [PMID 20458559]; N(alpha)-methyl-L-tryptophan [PMID 31054353]; N-benzyloxycarbonyl-L-leucyl-L-leucyl-L-leucinal [PMID 35904214]; N-methyl-4-phenylpyridinium [PMID 35904214]; Resveratrol [PMID 23557933]; Vitamin E [PMID 19244175]; aflatoxin B1 [PMID 27153756]; all-trans-retinoic acid [PMID 33167477]; ammonium chloride [PMID 35904214]; benzo[a]pyrene diol epoxide I [PMID 20382639]; chloroquine [PMID 35904214]; copper(II) sulfate [PMID 19549813]; cycloheximide [PMID 35904214]; cyclosporin A [PMID 25562108]; diazinon [PMID 22964155]; diuron [PMID 35967413]; doxorubicin [PMID 29803840]; formaldehyde [PMID 23649840]; lipopolysaccharide [PMID 31059760]; methylarsonous acid [PMID 24625837]; ochratoxin A [PMID 29098329]; paracetamol [PMID 21420995, 25704631, 31059760, 33387578].
MTERF3 is affected by phenobarbital [PMID 19159669]; potassium chromate [PMID 22079256]; quercetin [PMID 21632981]; ribonucleotide; temozolomide [PMID 31758290]; urethane [PMID 28818685]; valproic acid [PMID 23179753].